Automatic matches of the figure's words to Homo sapiens gene names (unchecked): PDGFRA, PDGFRB, LRP5, CTNNB1, CEBPA, PPARG, SMO, PPARGC1A, UCP1, LPL, SAG
Automatic matches of the figure's words to Mus musculus gene names (unchecked): Pdgfra, Pdgfrb, Zfp423, Lrp5, Ctnnb1, Cebpa, Pparg, Smo, Ppargc1a, Ucp1, Lpl, Sag, Actr2

Caption: Compounds regulating adipogenesis through various signaling pathways. (A). Overview of the process of adipogenesis. Progenitor marked by αSMA, PDGFRα/PDGFRβ will firstly make a commitment to preadipocyte, and then differentiate into mature adipocyte. During the differentiation process, some transcription factors that are critical to adipogenesis, like PPARγ, C/EBPβ, C/EBPα et al., are required. (B). Compounds regulating adipogenesis through various signaling pathway. Adipogenesis-regulating compounds are shown in bold, and their pathway-modulating mechanisms are presented briefly. For regulated adipogenesis, the four processes including beiging, whiting, brown adipogenesis and white adipogenesis are of concern. Beiging stands for elevated thermogenic ability and increased brown adipocyte characteristics in white adipocyte or white adipose tissue. Whiting stands for the loss of thermogenic ability and brown adipocyte characteristics of brown adipocyte or brown adipose tissue. Brown adipogenesis stands for increased brown adipocyte differentiation or thermogenic ability in brown adipocytes or brown adipose tissue. White adipogenesis stands for increased white adipocyte differentiation in white adipocytes or white adipose tissue. In general, the activation of the AMPK signaling pathway through certain compounds is shown to inhibit white adipogenesis, and promote beiging of white adipogenesis and brown adipogenesis. Activation of the canonical Wnt signaling pathway through certain compounds is shown to inhibit white adipogenesis, and its inhibition is shown to promote beiging of WAT. Activation of the Hedgehog signaling pathway is shown to inhibit white adipogenesis.
Paper: The Potential to Fight Obesity with Adipogenesis Modulating Compounds. Jiaqi Zhao, et al. Int J Mol Sci. 2022 Feb;23(4):2299. PMC8879274, F1
Pathway figure: Potential to Fight Obesity with Adipogenesis Modulating Compounds
